GMP biosynthesis in Chlorobium chlorochromatii (strain CaD3)

Class: Purine metabolism

Sub-pathway: GMP from XMP (L-Gln route)
Step 1 of 1: GMP synthase [glutamine-hydrolyzing], gene guaA (Cag_0589), UniProt Q3AT13, EC 6.3.5.2
  XMP + L-glutamine + ATP + H2O = GMP + L-glutamate + AMP + diphosphate + 2 H(+) [RHEA:11680]
  Evidence for the pathway: by sequence model
